A KEGG ortholog group

[Functional classification]
* KEGG Orthology (KO) > Brite Hierarchies > Protein families: genetic information processing > Transfer RNA biogenesis
* KEGG Orthology (KO) > Brite Hierarchies > Protein families: genetic information processing > Chromosome and associated proteins
* Transfer RNA biogenesis > Eukaryotic type > tRNA spricing factors > tRNA splicing ligase complex
* Chromosome and associated proteins > Eukaryotic type > Centrosome formation proteins > Spindle formation proteins

The ortholog described above: RLL motif containing protein 1
KEGG ortholog K15433
Symbol: CGI99, CLE7, RLLM1

[Genes in model organisms]
* Homo sapiens (human): RTRAF
* Mus musculus (house mouse): Rtraf
* Drosophila melanogaster (fruit fly): CG31249
* Caenorhabditis elegans (nematode): E02H1.5
* Rattus norvegicus (rat): Rtraf
* Danio rerio (zebrafish): rtraf

[References]
* Perez-Gonzalez A et al. hCLE/CGI-99, a human protein that interacts with the influenza virus polymerase, is a mRNA transcription modulator. J Mol Biol 362:887-900 (2006) doi:10.1016/j.jmb.2006.07.085
